Caption: The thiamine synthesis pathway is predicted to be complete in strain 55730 only. Metabolic reactions present in both strains 55730 and 6475 are highlighted in dark grey. Metabolic reactions present only in L. reuteri ATCC 55730 are highlighted in black. 2mahmp: 2-methyl-4-amino-5-hydroxymethylpyrimidine diphosphate; 4ahmmp: 4-amino-5-hydroxymethyl-2-methylpyrimidine; 4ampm: 4-amino-2-methyl-5-phosphomethylpyrimidine; 4mhetz: 4-methyl-5-(2-hydroxyethyl)-thiazole; 4mpetz: 4-methyl-5-(2-phosphoethyl)-thiazole; AHMMPS: 4-amino-5-hydroxymethyl-2-methylpyrimidine synthetase; air: 5-amino-1-(5-phospho-D-ribosyl)imidazole; DXPS: 1-deoxy-D-xylulose 5-phosphate synthase; dxyl5p: 1-deoxy-D-xylulose 5-phosphate; g3p: glyceraldehyde 3-phosphate; gcald: glycolaldehyde; gly: glycine; HETZK: hydroxyethylthiazole kinase; HMPK1: hydroxymethylpyrimidine kinase (ATP); MCOOH: MPT synthase small subunit MoaD; MCOSH: MPT synthase sulfurylated small subunit (MoaD-SH); MOADCST: MoaD:cysteine sulfur transferase; PMPK: phosphomethylpyrimidine kinase; pyr; pyruvate; thm: thiamine; thm[e]: thiamine (extracellular); THMabc: thiamine transport via ABC system; thmmp: thiamine monophosphate; thmpp: thiamine diphosphate; THZPSN2: thiazole phosphate synthesis; TMDPK: thiamine diphosphokinase; TMPKr: thiamine-phosphate kinase; TMPPP: thiamine-phosphate diphosphorylase. The red boxes depict compound that can be incorporated in biomass.
Paper: Exploring Metabolic Pathway Reconstruction and Genome-Wide Expression Profiling in Lactobacillus reuteri to Define Functional Probiotic Features. Delphine M. Saulnier, et al. PLoS One. 2011;6(4):e18783. PMC3084715, F3
Pathway figure: Exploring Metabolic Pathway Reconstruction and Genome-Wide Expression Profiling in Lactobacillus reuteri to Define Functional Probiotic Features
